1-aminopyrene
Homo sapiens, Comparative Toxicogenomics Database, MeSH C004482

1-aminopyrene results in increased expression of mRNA:
- CCL5 (PMID 19879285)
- CYP1B1 (PMID 12107646)

1-aminopyrene results in increased secretion of protein:
- CXCL8, IL5 (PMID 19879285)

Interactions in context:
- 1-aminopyrene binds to and results in increased activity of AHR protein (PMID 28186253)
- [AKR1C1 protein results in increased degradation of 1-nitropyrene] which results in increased abundance of 1-aminopyrene (PMID 36399404)
- [AKR1C3 protein results in increased degradation of 1-nitropyrene] which results in increased abundance of 1-aminopyrene (PMID 36399404)
- 1-aminopyrene inhibits the reaction [Metribolone results in increased activity of AR protein] (PMID 18324785)
- CYP1A2 protein results in increased activity of 1-aminopyrene (PMID 15728263)
- [Poly I-C binds to TLR3 protein] which affects the susceptibility to 1-aminopyrene (PMID 23458896)

Effects on cell and tissue processes:
- 1-aminopyrene affects positive regulation of interleukin-8 production, in Bronchi, Epithelial Cells, Cell Line (PMID 23458896)
- 1-aminopyrene promotes the reaction [Poly I-C affects positive regulation of interleukin-8 production], in Bronchi, Epithelial Cells, Cell Line (PMID 23458896)
